Cholecalciferol (part 2 of 2)
Rattus norvegicus, Comparative Toxicogenomics Database, MeSH D002762

- [Cholecalciferol co-treated with Dietary Fats co-treated with Particulate Matter] results in increased expression of NOTCH1 mRNA (PMID 36603807)
- [Cholecalciferol co-treated with Dietary Fats co-treated with Particulate Matter] results in increased expression of NOTCH2 mRNA (PMID 36603807)
- [Cholecalciferol co-treated with Dietary Fats co-treated with Particulate Matter] results in increased expression of NOTCH2 protein (PMID 36603807)
- [Cholecalciferol co-treated with Dietary Fats co-treated with Particulate Matter] results in increased expression of NOTCH3 mRNA (PMID 36603807)
- [Cholecalciferol co-treated with Dietary Fats co-treated with Particulate Matter] results in increased expression of NOTCH4 mRNA (PMID 36603807)
- [Cholecalciferol co-treated with Dietary Fats co-treated with Particulate Matter] results in increased expression of NOTCH4 protein (PMID 36603807)
- [Cholecalciferol co-treated with Dietary Fats co-treated with Particulate Matter] results in increased expression of PPARG mRNA (PMID 36603807)
- [Cholecalciferol co-treated with Nicotine] results in increased expression of RAMP1 protein (PMID 19910445)
- [Cholecalciferol co-treated with Nicotine] results in increased expression of RAMP2 protein (PMID 19910445)
- [Cholecalciferol co-treated with Nicotine] results in increased expression of RAMP3 protein (PMID 19910445)
- Cholecalciferol inhibits the reaction [Methylnitrosourea results in increased expression of RARA mRNA] (PMID 21843606)
- Cholecalciferol inhibits the reaction [Gentamicins results in increased expression of RELA mRNA] (PMID 30458643)
- Cholecalciferol inhibits the reaction [Gentamicins results in increased expression of RELA protein] (PMID 30458643)
- Calcium Carbonate promotes the reaction [Cholecalciferol inhibits the reaction [[Cadmium Chloride results in increased abundance of Cadmium] which results in increased expression of RYR1 mRNA]] (PMID 37244046)
- Calcium Carbonate promotes the reaction [Cholecalciferol inhibits the reaction [[Cadmium Chloride results in increased abundance of Cadmium] which results in increased expression of RYR1 protein]] (PMID 37244046)
- Cholecalciferol inhibits the reaction [[Cadmium Chloride results in increased abundance of Cadmium] which results in increased expression of RYR1 mRNA] (PMID 37244046)
- Cholecalciferol inhibits the reaction [[Cadmium Chloride results in increased abundance of Cadmium] which results in increased expression of RYR1 protein] (PMID 37244046)
- Calcium Carbonate promotes the reaction [Cholecalciferol inhibits the reaction [[Cadmium Chloride results in increased abundance of Cadmium] which results in decreased expression of S100A1 mRNA]] (PMID 37244046)
- Calcium Carbonate promotes the reaction [Cholecalciferol inhibits the reaction [[Cadmium Chloride results in increased abundance of Cadmium] which results in decreased expression of S100A1 protein]] (PMID 37244046)
- Cholecalciferol inhibits the reaction [[Cadmium Chloride results in increased abundance of Cadmium] which results in decreased expression of S100A1 mRNA] (PMID 37244046)
- Cholecalciferol inhibits the reaction [[Cadmium Chloride results in increased abundance of Cadmium] which results in decreased expression of S100A1 protein] (PMID 37244046)
- Calcium Carbonate promotes the reaction [Cholecalciferol inhibits the reaction [[Cadmium Chloride results in increased abundance of Cadmium] which results in increased expression of S100B mRNA]] (PMID 37244046)
- Calcium Carbonate promotes the reaction [Cholecalciferol inhibits the reaction [[Cadmium Chloride results in increased abundance of Cadmium] which results in increased expression of S100B protein]] (PMID 37244046)
- Cholecalciferol inhibits the reaction [[Cadmium Chloride results in increased abundance of Cadmium] which results in increased expression of S100B mRNA] (PMID 37244046)
- Cholecalciferol inhibits the reaction [[Cadmium Chloride results in increased abundance of Cadmium] which results in increased expression of S100B protein] (PMID 37244046)
- Calcium Carbonate promotes the reaction [Cholecalciferol inhibits the reaction [[Cadmium Chloride results in increased abundance of Cadmium] which results in increased expression of TGFB1 mRNA]] (PMID 37244046)
- Calcium Carbonate promotes the reaction [Cholecalciferol inhibits the reaction [[Cadmium Chloride results in increased abundance of Cadmium] which results in increased expression of TGFB1 protein]] (PMID 37244046)
- Cholecalciferol inhibits the reaction [[Cadmium Chloride results in increased abundance of Cadmium] which results in increased expression of TGFB1 mRNA] (PMID 37244046)
- Cholecalciferol inhibits the reaction [[Cadmium Chloride results in increased abundance of Cadmium] which results in increased expression of TGFB1 protein] (PMID 37244046)
- [[Dietary Fats co-treated with Cholecalciferol] affects the susceptibility to Particulate Matter] which affects the expression of TIMP2 mRNA (PMID 39671242)
- [[Dietary Fats co-treated with Cholecalciferol] affects the susceptibility to Particulate Matter] which affects the expression of TIMP2 protein (PMID 39671242)
- Cholecalciferol inhibits the reaction [[Cadmium Chloride results in increased abundance of Cadmium] which results in increased expression of TNF protein] (PMID 37244046)
- Cholecalciferol inhibits the reaction [Dietary Fats results in decreased expression of TNF mRNA] (PMID 29653100)
- Cholecalciferol inhibits the reaction [Dietary Fats results in increased expression of TNF protein] (PMID 29653100)
- Cholecalciferol inhibits the reaction [Doxorubicin results in increased expression of TNF protein] (PMID 32812453)
- Cholecalciferol inhibits the reaction [lead acetate results in increased expression of TNF protein] (PMID 34051273)
- Calcium Carbonate promotes the reaction [Cholecalciferol inhibits the reaction [[Cadmium Chloride results in increased abundance of Cadmium] which results in decreased expression of VDR mRNA]] (PMID 37244046)
- Calcium Carbonate promotes the reaction [Cholecalciferol inhibits the reaction [[Cadmium Chloride results in increased abundance of Cadmium] which results in decreased expression of VDR protein]] (PMID 37244046)
- Cholecalciferol inhibits the reaction [[Cadmium Chloride results in increased abundance of Cadmium] which results in decreased expression of VDR mRNA] (PMID 37244046)
- Cholecalciferol inhibits the reaction [[Cadmium Chloride results in increased abundance of Cadmium] which results in decreased expression of VDR protein] (PMID 37244046)
- Cholecalciferol inhibits the reaction [Dietary Fats results in decreased expression of VDR mRNA] (PMID 29653100)
- Cholecalciferol inhibits the reaction [Gentamicins results in decreased expression of VDR protein] (PMID 30458643)
- [[Dietary Fats co-treated with Cholecalciferol] affects the susceptibility to Particulate Matter] which affects the expression of VIM mRNA (PMID 39671242)
- [[Dietary Fats co-treated with Cholecalciferol] affects the susceptibility to Particulate Matter] which affects the expression of VIM protein (PMID 39671242)

Effects on cell and tissue processes:
- Cholecalciferol deficiency inhibits the reaction [[Potassium Chloride results in increased amino acid export across plasma membrane] which results in increased secretion of gamma-Aminobutyric Acid], in Cerebral Cortex, Synaptosomes (PMID 30367913)
- Cholecalciferol inhibits the reaction [Lipopolysaccharides results in increased astrocyte activation], in Astrocytes (PMID 28430709)
- Cholecalciferol inhibits the reaction [[Cadmium Chloride results in increased abundance of Cadmium] which results in decreased cell redox homeostasis], in Kidney (PMID 37244046)
- Cholecalciferol inhibits the reaction [[Gentamicins results in increased cellular response to DNA damage stimulus] which results in increased abundance of 8-Hydroxy-2'-Deoxyguanosine], in Kidney Tubules (PMID 30458643)
- Cholecalciferol inhibits the reaction [[Gentamicins results in increased cellular response to DNA damage stimulus] which results in increased abundance of 8-Hydroxy-2'-Deoxyguanosine], in Kidney Glomerulus (PMID 30458643)
- Cholecalciferol inhibits the reaction [Dietary Fats results in increased cholesterol biosynthetic process], in Serum (PMID 29653100)
- [Cholecalciferol co-treated with Dietary Fats co-treated with Particulate Matter] affects cholesterol metabolic process, in Serum (PMID 36603807)
- [[Cholecalciferol co-treated with Dietary Fats co-treated with Particulate Matter] affects cholesterol metabolic process] which results in increased abundance of Cholesterol, in Serum (PMID 36603807)
- Cholecalciferol inhibits the reaction [[Doxorubicin affects creatinine metabolic process] which results in increased abundance of Creatinine], in Serum (PMID 32812453)
- Cholecalciferol inhibits the reaction [lead acetate results in decreased epithelial structure maintenance], in Testis (PMID 34051273)
- Cholecalciferol deficiency results in decreased gamma-aminobutyric acid import, in Cerebral Cortex, Synaptosomes (PMID 30367913)
- Cholecalciferol inhibits the reaction [lead acetate results in increased glutathione metabolic process], in Testis (PMID 34051273)
- Cholecalciferol inhibits the reaction [[lead acetate results in increased glutathione metabolic process] which results in decreased abundance of Glutathione], in Testis (PMID 34051273)
- Cholecalciferol inhibits the reaction [Gentamicins results in decreased glutathione peroxidase activity], in Kidney (PMID 30458643)
- Cholecalciferol deficiency results in decreased L-glutamate import across plasma membrane, in Cerebral Cortex, Synaptosomes (PMID 30367913)
- Cholecalciferol inhibits the reaction [[Gentamicins affects lipid catabolic process] which results in increased abundance of Malondialdehyde], in Kidney Tubules (PMID 30458643)
- Cholecalciferol inhibits the reaction [[Gentamicins affects lipid catabolic process] which results in increased abundance of Malondialdehyde], in Kidney Glomerulus (PMID 30458643)
- Cholecalciferol inhibits the reaction [Dietary Fats results in increased lipid droplet formation], in Liver (PMID 29653100)
- Cholecalciferol inhibits the reaction [lead acetate results in increased lipid oxidation], in Testis (PMID 34051273)
- Cholecalciferol inhibits the reaction [[lead acetate results in increased lipid oxidation] which results in increased abundance of Malondialdehyde], in Testis (PMID 34051273)
- Cholecalciferol inhibits the reaction [[Cadmium Chloride results in increased abundance of Cadmium] which results in increased membrane lipid catabolic process], in Kidney (PMID 37244046)
- Cholecalciferol inhibits the reaction [Dietary Fats results in decreased mitochondrion organization], in Serum (PMID 29653100)
- Cholecalciferol inhibits the reaction [Gentamicins results in increased mitochondrion organization], in Kidney Tubules, Proximal, Mitochondria (PMID 30458643)
- Cholecalciferol inhibits the reaction [Gentamicins results in increased mitochondrion organization], in Kidney Tubules, Distal, Mitochondria (PMID 30458643)
- Cholecalciferol inhibits the reaction [Gentamicins results in increased necrotic cell death], in Kidney Tubules (PMID 30458643)
- Cholecalciferol inhibits the reaction [[Cadmium Chloride results in increased abundance of Cadmium] which results in increased negative regulation of catalase activity], in Kidney (PMID 37244046)
- Cholecalciferol inhibits the reaction [lead acetate results in increased negative regulation of flagellated sperm motility], in Epididymis, Spermatozoa (PMID 34051273)
- Cholecalciferol inhibits the reaction [[Cadmium Chloride results in increased abundance of Cadmium] which results in increased negative regulation of glutathione peroxidase activity], in Kidney (PMID 37244046)
- Cholecalciferol inhibits the reaction [lead acetate results in increased negative regulation of superoxide dismutase activity], in Testis (PMID 34051273)
- Cholecalciferol inhibits the reaction [lead acetate results in increased negative regulation of testosterone secretion], in Serum (PMID 34051273)
- Cholecalciferol inhibits the reaction [[Doxorubicin affects nitric oxide metabolic process] which results in increased abundance of Nitric Oxide], in Kidney (PMID 32812453)
- Cholecalciferol inhibits the reaction [[Cadmium Chloride results in increased abundance of Cadmium] which results in increased positive regulation of apoptotic process], in Kidney (PMID 37244046)
- Cholecalciferol inhibits the reaction [lead acetate results in increased positive regulation of cell death], in Epididymis, Spermatozoa (PMID 34051273)
- Cholecalciferol inhibits the reaction [[Cadmium Chloride results in increased abundance of Cadmium] which results in increased positive regulation of hydrogen peroxide biosynthetic process], in Kidney (PMID 37244046)
- Cholecalciferol inhibits the reaction [lead acetate results in increased positive regulation of reactive oxygen species biosynthetic process], in Testis (PMID 34051273)
- Cholecalciferol results in increased positive regulation of superoxide dismutase activity, in Testis (PMID 34051273)
- Cholecalciferol affects reactive oxygen species metabolic process, in Testis (PMID 34051273)
- [Cholecalciferol affects reactive oxygen species metabolic process] which results in decreased abundance of Reactive Oxygen Species, in Testis (PMID 34051273)
- Cholecalciferol inhibits the reaction [[Doxorubicin affects renal system process] which results in decreased uptake of Technetium Tc 99m Dimercaptosuccinic Acid], in Kidney (PMID 32812453)
- Cholecalciferol inhibits the reaction [lead acetate results in decreased spermatogenesis], in Testis (PMID 34051273)
- Cholecalciferol inhibits the reaction [Gentamicins results in increased superoxide-generating NADPH oxidase activity], in Kidney (PMID 30458643)
- Cholecalciferol inhibits the reaction [Dietary Fats results in increased triglyceride biosynthetic process], in Serum (PMID 29653100)
- [Cholecalciferol co-treated with Dietary Fats co-treated with Particulate Matter] affects triglyceride metabolic process, in Serum (PMID 36603807)
- [[Cholecalciferol co-treated with Dietary Fats co-treated with Particulate Matter] affects triglyceride metabolic process] which results in increased abundance of Triglycerides, in Serum (PMID 36603807)
- Cholecalciferol inhibits the reaction [[Gentamicins affects urea metabolic process] which results in increased abundance of Urea], in Serum (PMID 30458643)
- Cholecalciferol inhibits the reaction [Gentamicins results in increased vacuole organization], in Kidney Tubules, Proximal, Vacuoles (PMID 30458643)
- Cholecalciferol inhibits the reaction [Gentamicins results in increased vacuole organization], in Kidney Tubules, Distal, Vacuoles (PMID 30458643)
- Cholecalciferol deficiency results in increased vascular associated smooth muscle cell proliferation, in Anterior Cerebral Artery, Tunica Media (PMID 29408903)
- Cholecalciferol deficiency promotes the reaction [Uridine Triphosphate results in increased vasoconstriction], in Anterior Cerebral Artery (PMID 29408903)
